# γ-glutamate-cysteine ligase (Glutamate--cysteine ligase, gshA, UniProt Q02EG1)

Organism: Pseudomonas aeruginosa UCBPP-PA14
EC: 6.3.2.2

## Reactions catalysed
L-Glutamic acid + Adenosine triphosphate + L-Cysteine => Adenosine diphosphate + Phosphate + Hydrogen Ion + γ-Glutamylcysteine